Compound: Cumene
KEGG compound C14396
Also called: Isopropylbenzene

## Properties
- Formula: C9H12
- Exact mass: 120.0939
- Mol weight: 120.19

## Cross-references
- CAS: 98-82-8
- PubChem: 17395396
- NIKKAJI: J3.581E
